MNXR176767: RXN-3163.c

Reaction: 6-O-(indol-3-ylacetyl)-beta-D-glucose (MNXM11879) + H2O (WATER) = beta-D-glucose (MNXM1364060) + H(+) (MNXM1) + (indol-3-yl)acetate (MNXM383)
Mass and charge balanced.
Compounds:
- 6-O-(indol-3-ylacetyl)-beta-D-glucose (MNXM11879; metacycM:INDOLE-3-ACETYL-BETA-6-D-GLUCOSE), C16H19NO7, charge 0, SMILES O=C(CC1=CNC2=C1C=CC=C2)OC[C@H]1O[C@@H](O)[C@H](O)[C@@H](O)[C@@H]1O
- H2O (WATER; mnx:WATER), H2O, charge 0, SMILES [H]O[H]
- beta-D-glucose (MNXM1364060; chebi:15903), C6H12O6, charge 0, SMILES OC[C@H]1O[C@@H](O)[C@H](O)[C@@H](O)[C@@H]1O
- H(+) (MNXM1; mnx:PROTON), H, charge 1, SMILES [H+]
- (indol-3-yl)acetate (MNXM383; chebi:30854), C10H8NO2, charge -1, SMILES O=C([O-])CC1=CNC2=C1C=CC=C2
EC numbers: 3.1.-.-

The same reaction in each source database:
- ModelSEED rxn23835 (RXN-3163.c): H2O + 6-O-indol-3-ylacetyl-beta-D-glucose = H+ + beta-D-Glucose + Indoleacetate
